Glycan: Mannohexaose
KEGG glycan G06390
Also called: (Man)6

## Properties
* Mass: 990.9
* Composition: (Man)6

## Cross-references
* CCSD
* GlyTouCan: G49873IK
* JCGGDB: JCGG-STR012432
